EC 1.16.1.1: mercury(II) reductase (BRENDA) (part 4 of 4)
Reaction: Hg + NADP+ + H+ = Hg2+ + NADPH

Purification:
- purification of the major 14C-labeled peptide from a tryptic digestion of labeled mercuric reductase; Pseudomonas aeruginosa [Fox 1983]
- recombinant C-terminally His-tagged enzyme from Escherichia coli strain BL21(DE3) by nickel affinity chromatography, dialysis,; Lysinibacillus sphaericus [Bafana 2017]
- recombinant enzyme; Serratia marcescens [Schneider 2005]
- recombinant His-tagged enzyme by nickel affinity chromatography from Escherichia coli strain BL21(DE3); Metallosphaera sedula [Artz 2015]
- recombinant His-tagged MerA from Escherichia coli strain BL21(DE3)Plys by nickel affinity chromatography plasmid R100 [Zeyaullah 2010]
- recombinant MerA catalytic core and NmerA proteins from Escherichia coli strain XL-1 Blue by anion exchange chromatography and gel filtreation, and separation by affinity chromatography; Serratia marcescens [Hong 2010]
- recombinant MerA from Escherichia coli strain CM037; Cupriavidus metallidurans [Keirsse-Haquin 2018]
- recombinant wild-type and mutant N-terminally His6-tagged and maltose-binding protein fusion enzymes from Escherichia coli strain C43 by amylose affinity chromatography, cleavage of the tags by 3C protease, ultrafiltration, and gel filtration; Shigella flexneri [Johs 2011]

Application:
- environmental protection (application of the immobilized mercuric reductase for continuous treatment of Hg(II)-containing water in a fixed bed reactor); Pseudomonas putida [Anspach 1994]
- environmental protection (detoxification of mercury by immobilized mercuric reductase); Escherichia coli [Chang 1999]
- environmental protection (enzyme MerA is a promising candidate for Hg2+ bioremediation); Lysinibacillus sphaericus [Bafana 2017]
- environmental protection (the organism can potentially be used for bioremediation in marine environments); Pseudomonas putida [Zhang 2012]

Names used:
- bacterial mercuric reductase; uncultured Gammaproteobacteria bacterium, Actinobacteria, uncultured beta proteobacterium [Oregaard 2007]
- MerA; Saccharolobus solfataricus, Nitrosomonas europaea, Serratia marcescens, Pseudomonas aeruginosa, Escherichia coli, Hydrogenivirga sp. 128-5-R1-1, Lysinibacillus sphaericus, Shigella flexneri, Enterococcus faecalis, Cupriavidus metallidurans, Pseudomonas sp. SOK43, Pseudomonas sp. SOK44, Pseudomonas sp. SOK50, Pseudomonas sp. SOK52, Pseudomonas sp. SOK54, Pseudomonas sp. SOK59, Pseudomonas sp. SOK41, Pseudomonas sp. SOK33, Pseudomonas sp. SOK32, Sphingomonas sp. SOK19y, Sphingomonas sp. SOK19, Variovorax sp. SOK15, Sphingomonas sp. SOK5, Bacillus sp. SOK1b, Arthrobacter sp. 8D5s, Pseudomonas sp. SOK84, Pseudomonas sp. SOK80, Pseudomonas sp. SOK75, Pseudomonas sp. SOK73, Pseudomonas sp. SOK89, Pseudomonas sp. SOK85, Pseudomonas sp. SOK13, Pseudomonas sp. SOK70, Pseudomonas sp. SOK68, Pseudomonas sp. SOK65, Flavobacterium sp. SOK62, Metallosphaera sedula, Pseudomonas putida, Pseudomonas entomophila, Enterobacter sp. B50C, Enterobacter sp. A25B, Pseudomonas sp. B50A, Pseudomonas sp. B50B, Pseudomonas sp. B50D [Schelert 2004, Radniecki 2009a, Radniecki 2009b, Hong 2010, Ledwidge 2010, Haque 2010, Freedman 2012, Bafana 2015, Johs 2011, Lian 2014, Bafana 2017, Hong 2014, Keirsse-Haquin 2018, Moller 2014, Artz 2015, Giovanella 2016]
- MerA plasmid R100 mercuric reductase plasmid R100 [Zeyaullah 2010]
- MerA protein; Escherichia coli [Rennex 1994]
- mercuric (II) reductase; Pseudomonas putida, Pseudomonas entomophila, Enterobacter sp. B50C, Enterobacter sp. A25B, Pseudomonas sp. B50A, Pseudomonas sp. B50B, Pseudomonas sp. B50D [Giovanella 2016]
- mercuric ion reductase; Escherichia coli K-12, Serratia marcescens, Pseudomonas aeruginosa, Cupriavidus metallidurans, Metallosphaera sedula [Schue 2008, Hong 2010, Hong 2014, Keirsse-Haquin 2018, Artz 2015]
- mercuric reductase; Pseudomonas aeruginosa, Escherichia coli K-12, Nitrosomonas europaea, Escherichia coli, Hydrogenobaculum sp. Y04AAS1, Hydrogenivirga sp. 128-5-R1-1, Pseudomonas putida, Lysinibacillus sphaericus, uncultured prokaryote, Pseudomonas sp. SOK43, Pseudomonas sp. SOK44, Pseudomonas sp. SOK50, Pseudomonas sp. SOK52, Pseudomonas sp. SOK54, Pseudomonas sp. SOK59, Pseudomonas sp. SOK41, Pseudomonas sp. SOK33, Pseudomonas sp. SOK32, Sphingomonas sp. SOK19y, Sphingomonas sp. SOK19, Variovorax sp. SOK15, Sphingomonas sp. SOK5, Bacillus sp. SOK1b, Arthrobacter sp. 8D5s, Pseudomonas sp. SOK84, Pseudomonas sp. SOK80, Pseudomonas sp. SOK75, Pseudomonas sp. SOK73, Pseudomonas sp. SOK89, Pseudomonas sp. SOK85, Pseudomonas sp. SOK13, Pseudomonas sp. SOK70, Pseudomonas sp. SOK68, Pseudomonas sp. SOK65, Flavobacterium sp. SOK62 [Sahlman 1984, Sandstroem 1987, Carlberg 1985, Schue 2008, Park 2008, Radniecki 2009a, Radniecki 2009b, Haque 2010, Freedman 2012, Zhang 2012, Bafana 2015, Sayed 2014, Lian 2014, Bafana 2017, Moller 2014]
- Msed_1241; Metallosphaera sedula [Artz 2015]
- MseMerA; Metallosphaera sedula [Artz 2015]
- Rm CH34; Cupriavidus metallidurans [Keirsse-Haquin 2018]
- Tn501 MerA; Pseudomonas aeruginosa [Ledwidge 2010, Lian 2014]
- Tn501 mercuric ion reductase; Pseudomonas aeruginosa [Ledwidge 2010]

Organism:
- enzyme encoded by Tn5044 merA gene, thermosensitive resistance to mercury, expression and functional activity of enzyme are severely inhibited at 37-41.5°C; Escherichia coli [Kholodii 2002]
- mercury-resistant Escherichia coli strain containing plasmid R100 encoding gene merA in the mer operon [Zeyaullah 2010]
- plasmid R100 [Zeyaullah 2010]

References:
[Sahlman 1984] Sahlman, L.; Lambeir, A.M.; Lindskog, S.; Dunford, H.B. The reaction between NADPH and mercuric reductase from Pseudomonas aeruginosa (1984), J. Biol. Chem., 259, 12403-12408.
[Sandstroem 1987] Sandstroem, A.; Lindskog, S. Activation of mercuric reductase by the substrate NADPH (1987), Eur. J. Biochem., 164, 243-249.
[Carlberg 1985] Carlberg, I.C.; Sahlman, L.; Mannervik, B. The effect of 2,4,6-trinitrobenzenesulfonate on mercuric reductase, glutathione reductase and lipoamide dehydrogenase (1985), FEBS Lett., 180, 102-106.
[Fox 1983] Fox, B.S.; Walsh, C.T. Mercuric reductase: homology to glutathione reductase and lipoamide dehydrogenase. Iodoacetamide alkylation and sequence of the active site peptide (1983), Biochemistry, 22, 4082-4088.
[Rennex 1994] Rennex, D.; Pickett, M.; Bradley, M. In vivo and in vitro effects of mutagenesis of active site tyrosine residues of mercuric reductase (1994), FEBS Lett., 355, 220-222.
[Anspach 1994] Anspach, F.B.; Hueckel, M.; Brunke, M.; Schuette, H.; Deckwer, W.D. Immobilization of mercuric reductase from a Pseudomonas putida strain on different activated carriers (1994), Appl. Biochem. Biotechnol., 44, 135-150.
[Chang 1999] Chang, J.S.; Hwang, Y.P.; Fong, Y.M.; Lin, P.J. Detoxification of mercury by immobilized mercuric reductase (1999), J. Chem. Technol. Biotechnol., 74, 965-973.
[Kholodii 2002] Kholodii, G.; Bogdanova, E. Tn5044-conferred mercury resistance depends on temperature: the complexity of the character of thermosensitivity (2002), Genetica, 115, 233-241.
[Schneider 2005] Schneider, M.; Deckwer, W. Kinetics of mercury reduction by Serratia marcescens mercuric reductase expressed by Pseudomonas putida strains (2005), Eng. Life Sci., 5, 415-424.
[Schelert 2004] Schelert, J.; Dixit, V.; Hoang, V.; Simbahan, J.; Drozda, M.; Blum, P. Occurrence and characterization of mercury resistance in the hyperthermophilic archaeon Sulfolobus solfataricus by use of gene disruption. (2004), J. Bacteriol., 186, 427-437.
[Schue 2008] Schue, M.; Glendinning, K.J.; Hobman, J.L.; Brown, N.L. Evidence for direct interactions between the mercuric ion transporter (MerT) and mercuric reductase (MerA) from the Tn501 mer operon (2008), Biometals, 21, 107-116.
[Oregaard 2007] Oregaard, G.; S?rensen, S.J. High diversity of bacterial mercuric reductase genes from surface and sub-surface floodplain soil (Oak Ridge, USA) (2007), ISME J., 1, 453-467.
[Park 2008] Park, S.; Ely, R.L. Candidate stress genes of Nitrosomonas europaea for monitoring inhibition of nitrification by heavy metals (2008), Appl. Environ. Microbiol., 74, 5475-5482.
[Radniecki 2009a] Radniecki, T.S.; Semprini, L.; Dolan, M.E. Expression of merA, amoA and hao in continuously cultured Nitrosomonas europaea cells exposed to zinc chloride additions (2009), Biotechnol. Bioeng., 102, 546-553.
[Radniecki 2009b] Radniecki, T.S.; Semprini, L.; Dolan, M.E. Expression of merA, trxA, amoA, and hao in continuously cultured Nitrosomonas europaea cells exposed to cadmium sulfate additions (2009), Biotechnol. Bioeng., 104, 1004-1011.
[Zeyaullah 2010] Zeyaullah, M.; Haque, S.; Nabi, G.; Nand, K.; Ali, A. Molecular cloning and expression of bacterial mercuric reductase gene (2010), Afr. J. Biotechnol., 9, 3714-3718.
[Hong 2010] Hong, B.; Nauss, R.; Harwood, I.M.; Miller, S.M. Direct measurement of mercury(II) removal from organomercurial lyase (MerB) by tryptophan fluorescence: NmerA domain of coevolved gamma-proteobacterial mercuric ion reductase (MerA) is more efficient than MerA catalytic core or glutathione (2010), Biochemistry, 49, 8187-8196.
[Ledwidge 2010] Ledwidge, R.; Hong, B.; Doetsch, V.; Miller, S.M. NmerA of Tn501 mercuric ion reductase: structural modulation of the pKa values of the metal binding cysteine thiols (2010), Biochemistry, 49, 8988-8998.
[Haque 2010] Haque, S.; Zeyaullah, M.; Nabi, G.; Srivastava, P.S.; Ali, A. Transgenic tobacco plant expressing environmental E. coli merA gene for enhanced volatilization of ionic mercury (2010), J. Microbiol. Biotechnol., 20, 917-924.
[Freedman 2012] Freedman, Z.; Zhu, C.; Barkay, T. Mercury resistance and mercuric reductase activities and expression among chemotrophic thermophilic Aquificae (2012), Appl. Environ. Microbiol., 78, 6568-6575.
[Zhang 2012] Zhang, W.; Chen, L.; Liu, D. Characterization of a marine-isolated mercury-resistant Pseudomonas putida strain SP1 and its potential application in marine mercury reduction (2012), Appl. Microbiol. Biotechnol., 93, 1305-1314.
[Bafana 2015] Bafana, A.; Chakrabarti, T.; Krishnamurthi, K. Mercuric reductase activity of multiple heavy metal-resistant Lysinibacillus sphaericus G1 (2015), J. Basic Microbiol., 55, 285-992.
[Sayed 2014] Sayed, A.; Ghazy, M.A.; Ferreira, A.J.; Setubal, J.C.; Chambergo, F.S.; Ouf, A.; Adel, M.; Dawe, A.S.; Archer, J.A.; Bajic, V.B.; Siam, R.; El-Dorry, H. A novel mercuric reductase from the unique deep brine environment of Atlantis II in the Red Sea (2014), J. Biol. Chem., 289, 1675-1687.
[Johs 2011] Johs, A.; Harwood, I.M.; Parks, J.M.; Nauss, R.E.; Smith, J.C.; Liang, L.; Miller, S.M. Structural characterization of intramolecular Hg2+ transfer between flexibly linked domains of mercuric ion reductase (2011), J. Mol. Biol., 413, 639-656.
[Lian 2014] Lian, P.; Guo, H.B.; Riccardi, D.; Dong, A.; Parks, J.M.; Xu, Q.; Pai, E.F.; Miller, S.M.; Wei, D.Q.; Smith, J.C.; Guo, H. X-ray structure of a Hg2+ complex of mercuric reductase (MerA) and quantum mechanical/molecular mechanical study of Hg2+ transfer between the C-terminal and buried catalytic site cysteine pairs (2014), Biochemistry, 53, 7211-7222 .
[Bafana 2017] Bafana, A.; Khan, F.; Suguna, K. Structural and functional characterization of mercuric reductase from Lysinibacillus sphaericus strain G1 (2017), Biometals, 30, 809-819 .
[Hong 2014] Hong, L.; Sharp, M.A.; Poblete, S.; Biehl, R.; Zamponi, M.; Szekely, N.; Appavou, M.S.; Winkler, R.G.; Nauss, R.E.; Johs, A.; Parks, J.M.; Yi, Z.; Cheng, X.; Liang, L.; Ohl, M.; Miller, S.M.; Richter, D.; Gompper, G.; Smith, J.C. Structure and dynamics of a compact state of a multidomain protein, the mercuric ion reductase (2014), Biophys. J., 107, 393-400 .
[Keirsse-Haquin 2018] Keirsse-Haquin, J.; Picaud, T.; Bordes, L.; de Gracia, A.G.; Desbois, A. Modulation of the flavin-protein interactions in NADH peroxidase and mercuric ion reductase a resonance Raman study (2018), Eur. Biophys. J., 47, 205-223 .
[Moller 2014] Moller, A.K.; Barkay, T.; Hansen, M.; Norman, A.; Hansen, L.; Soslas, S.; rensen, S.; Boyd, E.; Kroer, N. Mercuric reductase genes (merA) and mercury resistance plasmids in high arctic snow, freshwater and sea-ice brine (2014), FEMS Microbiol. Ecol., 87, 52-63 .
[Artz 2015] Artz, J.H.; White, S.N.; Zadvornyy, O.A.; Fugate, C.J.; Hicks, D.; Gauss, G.H.; Posewitz, M.C.; Boyd, E.S.; Peters, J.W. Biochemical and structural properties of a thermostable mercuric ion reductase from Metallosphaera sedula (2015), Front. Bioeng. Biotechnol., 3, 97 .
[Giovanella 2016] Giovanella, P.; Cabral, L.; Bento, F.M.; Gianello, C.; Camargo, F.A. Mercury (II) removal by resistant bacterial isolates and mercuric (II) reductase activity in a new strain of Pseudomonas sp. B50A (2016), New Biotechnol., 33, 216-223 .